Caption: Schematic representation of HSV-P10 antitumor activity: HSVQ (blue) infection (bottom cell) activates AKT/mTOR signaling, initiating the induction of cell surface PDL-1 that provides an immunosuppressive signal to immune cells in the tumor microenvironment. Upon infection with HSV-P10 (red), PTENα expression in infected cells reduces the ratio of Phosphatidyl inositol triphosphate to Phosphatidyl inositol bi phosphate (PIP3/PIP2), and thus consequently negatively regulates AKT/mTOR pathway. PTENα also homes to the mitochondria resulting in increased ATP release from the tumor cells infected with HSV-P10, which activates a robust antitumor immune response. The increased infiltration of activated macrophages, neutrophils, and CD8 + T-cells results in a more efficient tumor cell lysis, and translates to a better therapeutic efficacy
Paper: PTEN expression by an oncolytic herpesvirus directs T-cell mediated tumor clearance. Luke Russell, et al. Nat Commun. 2018;9:5006. PMC6258708, Fig. 10
Pathway figure: HSV-P10 antitumor activity
